Increase, Oxidative Stress leads to Activation of inflammation pathway
Key event relationship 3277, AOP-Wiki
Upstream event: Increase, Oxidative Stress
Downstream event: Activation of inflammation pathway

Part of:
- Nrf2 inhibition leading to vascular disrupting effects via inflammation pathway (AOP 507)
- The AOP framework on ROS-mediated oxidative stress induced vascular disrupting effects (AOP 511)